Mitochondrial redox signaling as essential part of branched-chain keto-acid- stimulated secretion of insulin
Redox Signaling from Mitochondria: Signal Propagation and Its Targets. Petr Ježek, et al. Biomolecules. 2020 Jan;10(1):93. PMC7023504, Figure 5

Mitochondrial redox signaling as essential part of branched-chain keto-acid- stimulated secretion of insulin. Branched-chain keto-acids are metabolized by a series of catabolic reactions leading to production of substrates fueling Kreb‘s cycle and the mitochondrial respiratory chain. ATP and H2O2 then cause closure of the ATP-dependent K+ channels (KATP) on the plasmatic membrane, membrane depolarization and activation of the voltage-gated Ca2+ channels (CaL) setting off the canonical pathway of insulin release. BCAT—branched-chain α-ketoacid amino transferase; BCKDH—branched-chain α-ketoacid dehydrogenase; IVD—isovaleryl-CoA dehydrogenase; MCC—methylcrotonyl-CoA carboxylase; MGCoAH—methyl-glutoconyl-CoA hydratase; HMGCoAL—3-hydroxy-3-methylglutaryl-CoA lyase.

Text mining of the figure suggests these Homo sapiens genes: IVD, MCC, SOD1, SOD2
